Pathway: fatty acid biosynthesis
Organism: Novosphingobium aromaticivorans (strain ATCC 700278 / DSM 12444 / CCUG 56034 / CIP 105152 / NBRC 16084 / F199)

Class: Lipid metabolism

Member: Acyl carrier protein, gene acpP (Saro_1339), UniProt Q2G8P0
  Location: Cytoplasm
  Function: Carrier of the growing fatty acid chain in fatty acid biosynthesis.
  Evidence for the pathway: by sequence model
Member: Beta-ketoacyl-[acyl-carrier-protein] synthase III, gene fabH (Saro_2366), UniProt Q2G5S1, EC 2.3.1.180
  malonyl-[ACP] + acetyl-CoA + H(+) = 3-oxobutanoyl-[ACP] + CO2 + CoA [RHEA:12080]
  Location: Cytoplasm
  Function: Catalyzes the condensation reaction of fatty acid synthesis by the addition to an acyl acceptor of two carbons from malonyl-ACP. Catalyzes the first condensation reaction which initiates fatty acid synthesis and may therefore play a role in governing the total rate of fatty acid production. Possesses both acetoacetyl-ACP synthase and acetyl transacylase activities. Its substrate specificity determines the biosynthesis of branched-chain and/or straight-chain of fatty acids.
  Evidence for the pathway: by sequence model
